Pathway figure: Transport, folding and insertion pathways of inner and outer membrane proteins in Gram-negative bacteria
Paper: Monitoring Membrane
Protein Folding Assisted by Insertases
and Translocases Using AFM-Based Single-Molecule Force Spectroscopy. Tetiana Serdiuk, et al. Chem Rev. 2026 May 27;126(11). PMC13261791, F1

Caption: Transport, folding and insertion pathways of inner and outer membrane proteins in Gram-negative bacteria. Nascent polypeptides are sorted at the ribosome into co- or post-translational pathways. In the cotranslational pathway, signal recognition particle (SRP) and FtsY target ribosome–nascent chain complexes to the SecYEG translocon. In the post-translational pathway, cytosolic chaperones (trigger factor (TF), SecB) maintain substrates in an unfolded state for SecA-dependent delivery to SecYEG. SecYEG mediates membrane insertion of inner membrane proteins (IMPs), assisted by YidC and the SecDF–YajC complex, or translocation of outer membrane protein precursors into the periplasm following signal peptide cleavage by SPase I. In the periplasm, SurA transports substrates to the β-barrel assembly machinery (BAM) complex for folding and insertion into the outer membrane, while Skp and DegP contribute to quality control. Adapted with permission from ref. Copyright 2022 Elsevier
